Organism: Salmonella typhimurium (strain LT2 / SGSC1412 / ATCC 700720)

Sub-pathway: D-alanine from L-alanine
Step 1 of 1: Alanine racemase, biosynthetic, gene alr (STM4247), UniProt P0A1A3, EC 5.1.1.1
  L-alanine = D-alanine [RHEA:20249] PMID:3524677
  Cofactors: pyridoxal 5'-phosphate
  Evidence for the pathway: experimental (PMID:3524677)

Pathway: D-alanine biosynthesis (amino-acid biosynthesis) in Salmonella typhimurium (strain LT2 / SGSC1412 / ATCC 700720).
